Acrolein (part 7 of 29)
Homo sapiens, Comparative Toxicogenomics Database, MeSH D000171

- [Acrolein co-treated with methacrylaldehyde co-treated with alpha-pinene co-treated with Ozone] results in increased oxidation of CYP4B1 mRNA (PMID 32699268)
- [Air Pollutants results in increased abundance of [Acrolein co-treated with methacrylaldehyde co-treated with alpha-pinene co-treated with Ozone]] which results in increased oxidation of CYP4B1 mRNA (PMID 32699268)
- [Acrolein co-treated with methacrylaldehyde co-treated with alpha-pinene co-treated with Ozone] results in increased oxidation of CYTH1 mRNA (PMID 32699268)
- [Air Pollutants results in increased abundance of [Acrolein co-treated with methacrylaldehyde co-treated with alpha-pinene co-treated with Ozone]] which results in increased oxidation of CYTH1 mRNA (PMID 32699268)
- [Acrolein co-treated with methacrylaldehyde co-treated with alpha-pinene co-treated with Ozone] results in decreased expression of CYTOR mRNA (PMID 32699268)
- [Air Pollutants results in increased abundance of [Acrolein co-treated with methacrylaldehyde co-treated with alpha-pinene co-treated with Ozone]] which results in decreased expression of CYTOR mRNA (PMID 32699268)
- [Acrolein co-treated with methacrylaldehyde co-treated with alpha-pinene co-treated with Ozone] results in decreased expression of DAG1 mRNA (PMID 32699268)
- [Air Pollutants results in increased abundance of [Acrolein co-treated with methacrylaldehyde co-treated with alpha-pinene co-treated with Ozone]] which results in decreased expression of DAG1 mRNA (PMID 32699268)
- [Acrolein co-treated with methacrylaldehyde co-treated with Ozone] results in increased oxidation of DARS mRNA (PMID 32845096)
- [Acrolein co-treated with methacrylaldehyde co-treated with alpha-pinene co-treated with Ozone] results in increased oxidation of DARS1 mRNA (PMID 32699268)
- [Air Pollutants results in increased abundance of [Acrolein co-treated with methacrylaldehyde co-treated with alpha-pinene co-treated with Ozone]] which results in increased oxidation of DARS1 mRNA (PMID 32699268)
- [Acrolein co-treated with methacrylaldehyde co-treated with alpha-pinene co-treated with Ozone] affects the expression of DARS2 mRNA (PMID 32699268)
- [Air Pollutants results in increased abundance of [Acrolein co-treated with methacrylaldehyde co-treated with alpha-pinene co-treated with Ozone]] which affects the expression of DARS2 mRNA (PMID 32699268)
- [Acrolein co-treated with methacrylaldehyde co-treated with alpha-pinene co-treated with Ozone] results in increased oxidation of DAXX mRNA (PMID 32699268)
- [Acrolein co-treated with methacrylaldehyde co-treated with Ozone] results in increased oxidation of DAXX mRNA (PMID 32845096)
- [Air Pollutants results in increased abundance of [Acrolein co-treated with methacrylaldehyde co-treated with alpha-pinene co-treated with Ozone]] which results in increased oxidation of DAXX mRNA (PMID 32699268)
- [Acrolein co-treated with methacrylaldehyde co-treated with alpha-pinene co-treated with Ozone] results in increased oxidation of DBF4 mRNA (PMID 32699268)
- [Air Pollutants results in increased abundance of [Acrolein co-treated with methacrylaldehyde co-treated with alpha-pinene co-treated with Ozone]] which results in increased oxidation of DBF4 mRNA (PMID 32699268)
- [Acrolein co-treated with methacrylaldehyde co-treated with alpha-pinene co-treated with Ozone] results in decreased expression of DCAF11 mRNA (PMID 32699268)
- [Acrolein co-treated with methacrylaldehyde co-treated with Ozone] results in decreased expression of DCAF11 mRNA (PMID 32845096)
- [Air Pollutants results in increased abundance of [Acrolein co-treated with methacrylaldehyde co-treated with alpha-pinene co-treated with Ozone]] which results in decreased expression of DCAF11 mRNA (PMID 32699268)
- [Acrolein co-treated with methacrylaldehyde co-treated with alpha-pinene co-treated with Ozone] results in increased oxidation of DCAF12 mRNA (PMID 32699268)
- [Air Pollutants results in increased abundance of [Acrolein co-treated with methacrylaldehyde co-treated with alpha-pinene co-treated with Ozone]] which results in increased oxidation of DCAF12 mRNA (PMID 32699268)
- [Acrolein co-treated with methacrylaldehyde co-treated with alpha-pinene co-treated with Ozone] results in decreased expression of DCAF13 mRNA (PMID 32699268)
- [Air Pollutants results in increased abundance of [Acrolein co-treated with methacrylaldehyde co-treated with alpha-pinene co-treated with Ozone]] which results in decreased expression of DCAF13 mRNA (PMID 32699268)
- [Acrolein co-treated with methacrylaldehyde co-treated with alpha-pinene co-treated with Ozone] results in decreased expression of DCAKD mRNA (PMID 32699268)
- [Air Pollutants results in increased abundance of [Acrolein co-treated with methacrylaldehyde co-treated with alpha-pinene co-treated with Ozone]] which results in decreased expression of DCAKD mRNA (PMID 32699268)
- [Acrolein co-treated with methacrylaldehyde co-treated with alpha-pinene co-treated with Ozone] results in increased oxidation of DCK mRNA (PMID 32699268)
- [Air Pollutants results in increased abundance of [Acrolein co-treated with methacrylaldehyde co-treated with alpha-pinene co-treated with Ozone]] which results in increased oxidation of DCK mRNA (PMID 32699268)
- [Acrolein co-treated with methacrylaldehyde co-treated with alpha-pinene co-treated with Ozone] results in increased oxidation of DCTD mRNA (PMID 32699268)
- [Air Pollutants results in increased abundance of [Acrolein co-treated with methacrylaldehyde co-treated with alpha-pinene co-treated with Ozone]] which results in increased oxidation of DCTD mRNA (PMID 32699268)
- [Acrolein co-treated with methacrylaldehyde co-treated with alpha-pinene co-treated with Ozone] results in increased oxidation of DCTN1 mRNA (PMID 32699268)
- [Air Pollutants results in increased abundance of [Acrolein co-treated with methacrylaldehyde co-treated with alpha-pinene co-treated with Ozone]] which results in increased oxidation of DCTN1 mRNA (PMID 32699268)
- [Acrolein co-treated with methacrylaldehyde co-treated with alpha-pinene co-treated with Ozone] results in increased oxidation of DCTN2 mRNA (PMID 32699268)
- [Acrolein co-treated with methacrylaldehyde co-treated with Ozone] results in increased oxidation of DCTN2 mRNA (PMID 32845096)
- [Air Pollutants results in increased abundance of [Acrolein co-treated with methacrylaldehyde co-treated with alpha-pinene co-treated with Ozone]] which results in increased oxidation of DCTN2 mRNA (PMID 32699268)
- [Acrolein co-treated with methacrylaldehyde co-treated with alpha-pinene co-treated with Ozone] results in decreased expression of and results in increased oxidation of DCUN1D5 mRNA (PMID 32699268)
- [Air Pollutants results in increased abundance of [Acrolein co-treated with methacrylaldehyde co-treated with alpha-pinene co-treated with Ozone]] which results in decreased expression of and results in increased oxidation of DCUN1D5 mRNA (PMID 32699268)
- [Acrolein co-treated with methacrylaldehyde co-treated with alpha-pinene co-treated with Ozone] results in increased expression of DDIAS mRNA (PMID 32699268)
- [Air Pollutants results in increased abundance of [Acrolein co-treated with methacrylaldehyde co-treated with alpha-pinene co-treated with Ozone]] which results in increased expression of DDIAS mRNA (PMID 32699268)
- Acrolein results in increased expression of and affects the localization of DDIT3 protein (PMID 18951912)
- [Acrolein co-treated with methacrylaldehyde co-treated with alpha-pinene co-treated with Ozone] results in increased expression of DDOST mRNA (PMID 32699268)
- [Air Pollutants results in increased abundance of [Acrolein co-treated with methacrylaldehyde co-treated with alpha-pinene co-treated with Ozone]] which results in increased expression of DDOST mRNA (PMID 32699268)
- [Acrolein co-treated with methacrylaldehyde co-treated with alpha-pinene co-treated with Ozone] results in increased expression of DDX10 mRNA (PMID 32699268)
- [Air Pollutants results in increased abundance of [Acrolein co-treated with methacrylaldehyde co-treated with alpha-pinene co-treated with Ozone]] which results in increased expression of DDX10 mRNA (PMID 32699268)
- [Acrolein co-treated with methacrylaldehyde co-treated with alpha-pinene co-treated with Ozone] results in decreased expression of and results in increased oxidation of DDX17 mRNA (PMID 32699268)
- [Acrolein co-treated with methacrylaldehyde co-treated with Ozone] results in increased expression of and results in increased oxidation of DDX17 mRNA (PMID 32845096)
- [Air Pollutants results in increased abundance of [Acrolein co-treated with methacrylaldehyde co-treated with alpha-pinene co-treated with Ozone]] which results in decreased expression of and results in increased oxidation of DDX17 mRNA (PMID 32699268)
- [Acrolein co-treated with methacrylaldehyde co-treated with alpha-pinene co-treated with Ozone] results in increased oxidation of DDX23 mRNA (PMID 32699268)
- [Air Pollutants results in increased abundance of [Acrolein co-treated with methacrylaldehyde co-treated with alpha-pinene co-treated with Ozone]] which results in increased oxidation of DDX23 mRNA (PMID 32699268)
- [Acrolein co-treated with methacrylaldehyde co-treated with alpha-pinene co-treated with Ozone] affects the expression of and affects the oxidation of DDX3X mRNA (PMID 32699268)
- [Acrolein co-treated with methacrylaldehyde co-treated with Ozone] results in increased oxidation of DDX3X mRNA (PMID 32845096)
- [Air Pollutants results in increased abundance of [Acrolein co-treated with methacrylaldehyde co-treated with alpha-pinene co-treated with Ozone]] which affects the expression of and affects the oxidation of DDX3X mRNA (PMID 32699268)
- [Acrolein co-treated with methacrylaldehyde co-treated with Ozone] results in increased oxidation of DDX3Y mRNA (PMID 32845096)
- [Acrolein co-treated with methacrylaldehyde co-treated with alpha-pinene co-treated with Ozone] results in increased oxidation of DDX41 mRNA (PMID 32699268)
- [Air Pollutants results in increased abundance of [Acrolein co-treated with methacrylaldehyde co-treated with alpha-pinene co-treated with Ozone]] which results in increased oxidation of DDX41 mRNA (PMID 32699268)
- [Acrolein co-treated with methacrylaldehyde co-treated with alpha-pinene co-treated with Ozone] results in increased oxidation of DDX42 mRNA (PMID 32699268)
- [Air Pollutants results in increased abundance of [Acrolein co-treated with methacrylaldehyde co-treated with alpha-pinene co-treated with Ozone]] which results in increased oxidation of DDX42 mRNA (PMID 32699268)
- [Acrolein co-treated with methacrylaldehyde co-treated with alpha-pinene co-treated with Ozone] results in increased oxidation of DDX46 mRNA (PMID 32699268)
- [Air Pollutants results in increased abundance of [Acrolein co-treated with methacrylaldehyde co-treated with alpha-pinene co-treated with Ozone]] which results in increased oxidation of DDX46 mRNA (PMID 32699268)
- [Acrolein co-treated with methacrylaldehyde co-treated with alpha-pinene co-treated with Ozone] affects the expression of and affects the oxidation of DDX5 mRNA (PMID 32699268)
- [Air Pollutants results in increased abundance of [Acrolein co-treated with methacrylaldehyde co-treated with alpha-pinene co-treated with Ozone]] which affects the expression of and affects the oxidation of DDX5 mRNA (PMID 32699268)
- [Acrolein co-treated with methacrylaldehyde co-treated with alpha-pinene co-treated with Ozone] results in increased oxidation of DDX55 mRNA (PMID 32699268)
- [Air Pollutants results in increased abundance of [Acrolein co-treated with methacrylaldehyde co-treated with alpha-pinene co-treated with Ozone]] which results in increased oxidation of DDX55 mRNA (PMID 32699268)
- [Acrolein co-treated with methacrylaldehyde co-treated with alpha-pinene co-treated with Ozone] results in increased oxidation of DDX56 mRNA (PMID 32699268)
- [Acrolein co-treated with methacrylaldehyde co-treated with Ozone] results in increased oxidation of DDX56 mRNA (PMID 32845096)
- [Air Pollutants results in increased abundance of [Acrolein co-treated with methacrylaldehyde co-treated with alpha-pinene co-treated with Ozone]] which results in increased oxidation of DDX56 mRNA (PMID 32699268)
- [Acrolein co-treated with methacrylaldehyde co-treated with alpha-pinene co-treated with Ozone] results in increased oxidation of DENND3 mRNA (PMID 32699268)
- [Acrolein co-treated with methacrylaldehyde co-treated with Ozone] results in increased oxidation of DENND3 mRNA (PMID 32845096)
- [Air Pollutants results in increased abundance of [Acrolein co-treated with methacrylaldehyde co-treated with alpha-pinene co-treated with Ozone]] which results in increased oxidation of DENND3 mRNA (PMID 32699268)
- [Acrolein co-treated with methacrylaldehyde co-treated with alpha-pinene co-treated with Ozone] results in decreased expression of DET1 mRNA (PMID 32699268)
- [Air Pollutants results in increased abundance of [Acrolein co-treated with methacrylaldehyde co-treated with alpha-pinene co-treated with Ozone]] which results in decreased expression of DET1 mRNA (PMID 32699268)
- [Acrolein co-treated with methacrylaldehyde co-treated with alpha-pinene co-treated with Ozone] results in decreased expression of DEXI mRNA (PMID 32699268)
- [Air Pollutants results in increased abundance of [Acrolein co-treated with methacrylaldehyde co-treated with alpha-pinene co-treated with Ozone]] which results in decreased expression of DEXI mRNA (PMID 32699268)
- [Acrolein co-treated with methacrylaldehyde co-treated with alpha-pinene co-treated with Ozone] results in increased oxidation of DGCR8 mRNA (PMID 32699268)
- [Acrolein co-treated with methacrylaldehyde co-treated with Ozone] results in increased oxidation of DGCR8 mRNA (PMID 32845096)
- [Air Pollutants results in increased abundance of [Acrolein co-treated with methacrylaldehyde co-treated with alpha-pinene co-treated with Ozone]] which results in increased oxidation of DGCR8 mRNA (PMID 32699268)
- [Acrolein co-treated with methacrylaldehyde co-treated with alpha-pinene co-treated with Ozone] results in increased oxidation of DGKA mRNA (PMID 32699268)
- [Air Pollutants results in increased abundance of [Acrolein co-treated with methacrylaldehyde co-treated with alpha-pinene co-treated with Ozone]] which results in increased oxidation of DGKA mRNA (PMID 32699268)
- [Acrolein co-treated with methacrylaldehyde co-treated with alpha-pinene co-treated with Ozone] results in decreased expression of DGKH mRNA (PMID 32699268)
- [Air Pollutants results in increased abundance of [Acrolein co-treated with methacrylaldehyde co-treated with alpha-pinene co-treated with Ozone]] which results in decreased expression of DGKH mRNA (PMID 32699268)
- [Acrolein co-treated with methacrylaldehyde co-treated with alpha-pinene co-treated with Ozone] results in decreased expression of and results in increased oxidation of DGLUCY mRNA (PMID 32699268)
- [Acrolein co-treated with methacrylaldehyde co-treated with Ozone] results in decreased expression of and results in increased oxidation of DGLUCY mRNA (PMID 32845096)
- [Air Pollutants results in increased abundance of [Acrolein co-treated with methacrylaldehyde co-treated with alpha-pinene co-treated with Ozone]] which results in decreased expression of and results in increased oxidation of DGLUCY mRNA (PMID 32699268)
- [Acrolein co-treated with methacrylaldehyde co-treated with alpha-pinene co-treated with Ozone] results in increased oxidation of DHCR24 mRNA (PMID 32699268)
- [Air Pollutants results in increased abundance of [Acrolein co-treated with methacrylaldehyde co-treated with alpha-pinene co-treated with Ozone]] which results in increased oxidation of DHCR24 mRNA (PMID 32699268)
- [Acrolein co-treated with methacrylaldehyde co-treated with alpha-pinene co-treated with Ozone] results in increased expression of DHPS mRNA (PMID 32699268)
- [Air Pollutants results in increased abundance of [Acrolein co-treated with methacrylaldehyde co-treated with alpha-pinene co-treated with Ozone]] which results in increased expression of DHPS mRNA (PMID 32699268)
- [Acrolein co-treated with methacrylaldehyde co-treated with alpha-pinene co-treated with Ozone] results in increased oxidation of DHX30 mRNA (PMID 32699268)
- [Acrolein co-treated with methacrylaldehyde co-treated with Ozone] results in decreased expression of DHX30 mRNA (PMID 32845096)
- [Air Pollutants results in increased abundance of [Acrolein co-treated with methacrylaldehyde co-treated with alpha-pinene co-treated with Ozone]] which results in increased oxidation of DHX30 mRNA (PMID 32699268)
- [Acrolein co-treated with methacrylaldehyde co-treated with Ozone] results in increased oxidation of DHX37 mRNA (PMID 32845096)
- [Acrolein co-treated with methacrylaldehyde co-treated with alpha-pinene co-treated with Ozone] results in increased oxidation of DHX9 mRNA (PMID 32699268)
- [Air Pollutants results in increased abundance of [Acrolein co-treated with methacrylaldehyde co-treated with alpha-pinene co-treated with Ozone]] which results in increased oxidation of DHX9 mRNA (PMID 32699268)
- [Acrolein co-treated with methacrylaldehyde co-treated with alpha-pinene co-treated with Ozone] results in increased expression of DIS3L2 mRNA (PMID 32699268)
- [Air Pollutants results in increased abundance of [Acrolein co-treated with methacrylaldehyde co-treated with alpha-pinene co-treated with Ozone]] which results in increased expression of DIS3L2 mRNA (PMID 32699268)
- [Acrolein co-treated with methacrylaldehyde co-treated with alpha-pinene co-treated with Ozone] results in increased oxidation of DKK3 mRNA (PMID 32699268)
- [Air Pollutants results in increased abundance of [Acrolein co-treated with methacrylaldehyde co-treated with alpha-pinene co-treated with Ozone]] which results in increased oxidation of DKK3 mRNA (PMID 32699268)
- [Acrolein co-treated with methacrylaldehyde co-treated with alpha-pinene co-treated with Ozone] results in increased oxidation of DLC1 mRNA (PMID 32699268)
- [Air Pollutants results in increased abundance of [Acrolein co-treated with methacrylaldehyde co-treated with alpha-pinene co-treated with Ozone]] which results in increased oxidation of DLC1 mRNA (PMID 32699268)
- [Acrolein co-treated with methacrylaldehyde co-treated with alpha-pinene co-treated with Ozone] results in increased expression of DLD mRNA (PMID 32699268)
- [Acrolein co-treated with methacrylaldehyde co-treated with Ozone] results in increased expression of DLD mRNA (PMID 32845096)
- [Air Pollutants results in increased abundance of [Acrolein co-treated with methacrylaldehyde co-treated with alpha-pinene co-treated with Ozone]] which results in increased expression of DLD mRNA (PMID 32699268)
- [Acrolein co-treated with methacrylaldehyde co-treated with alpha-pinene co-treated with Ozone] results in decreased expression of DMBT1 mRNA (PMID 32699268)
- [Air Pollutants results in increased abundance of [Acrolein co-treated with methacrylaldehyde co-treated with alpha-pinene co-treated with Ozone]] which results in decreased expression of DMBT1 mRNA (PMID 32699268)
- [Acrolein co-treated with methacrylaldehyde co-treated with alpha-pinene co-treated with Ozone] results in increased oxidation of DMRTA2 mRNA (PMID 32699268)
- [Air Pollutants results in increased abundance of [Acrolein co-treated with methacrylaldehyde co-treated with alpha-pinene co-treated with Ozone]] which results in increased oxidation of DMRTA2 mRNA (PMID 32699268)
- [Acrolein co-treated with methacrylaldehyde co-treated with alpha-pinene co-treated with Ozone] results in increased oxidation of DNAJA3 mRNA (PMID 32699268)
- [Air Pollutants results in increased abundance of [Acrolein co-treated with methacrylaldehyde co-treated with alpha-pinene co-treated with Ozone]] which results in increased oxidation of DNAJA3 mRNA (PMID 32699268)
- [Acrolein co-treated with methacrylaldehyde co-treated with alpha-pinene co-treated with Ozone] results in increased oxidation of DNAJB1 mRNA (PMID 32699268)
- [Air Pollutants results in increased abundance of [Acrolein co-treated with methacrylaldehyde co-treated with alpha-pinene co-treated with Ozone]] which results in increased oxidation of DNAJB1 mRNA (PMID 32699268)
- [Acrolein co-treated with methacrylaldehyde co-treated with alpha-pinene co-treated with Ozone] results in increased oxidation of DNAJB4 mRNA (PMID 32699268)
- [Air Pollutants results in increased abundance of [Acrolein co-treated with methacrylaldehyde co-treated with alpha-pinene co-treated with Ozone]] which results in increased oxidation of DNAJB4 mRNA (PMID 32699268)
- [Acrolein co-treated with methacrylaldehyde co-treated with alpha-pinene co-treated with Ozone] results in increased oxidation of DNAJB6 mRNA (PMID 32699268)
- [Air Pollutants results in increased abundance of [Acrolein co-treated with methacrylaldehyde co-treated with alpha-pinene co-treated with Ozone]] which results in increased oxidation of DNAJB6 mRNA (PMID 32699268)
- [Acrolein co-treated with methacrylaldehyde co-treated with alpha-pinene co-treated with Ozone] results in increased oxidation of DNAJC13 mRNA (PMID 32699268)
- [Air Pollutants results in increased abundance of [Acrolein co-treated with methacrylaldehyde co-treated with alpha-pinene co-treated with Ozone]] which results in increased oxidation of DNAJC13 mRNA (PMID 32699268)
- [Acrolein co-treated with methacrylaldehyde co-treated with Ozone] results in increased expression of DNAJC3 mRNA (PMID 32845096)
- [Acrolein co-treated with methacrylaldehyde co-treated with alpha-pinene co-treated with Ozone] results in increased oxidation of DNAJC9-AS1 mRNA (PMID 32699268)
- [Air Pollutants results in increased abundance of [Acrolein co-treated with methacrylaldehyde co-treated with alpha-pinene co-treated with Ozone]] which results in increased oxidation of DNAJC9-AS1 mRNA (PMID 32699268)
- [Acrolein co-treated with methacrylaldehyde co-treated with alpha-pinene co-treated with Ozone] results in decreased expression of DNM1L mRNA (PMID 32699268)
- [Air Pollutants results in increased abundance of [Acrolein co-treated with methacrylaldehyde co-treated with alpha-pinene co-treated with Ozone]] which results in decreased expression of DNM1L mRNA (PMID 32699268)
- [Acrolein co-treated with methacrylaldehyde co-treated with alpha-pinene co-treated with Ozone] results in decreased expression of and results in increased oxidation of DNM2 mRNA (PMID 32699268)
- [Air Pollutants results in increased abundance of [Acrolein co-treated with methacrylaldehyde co-treated with alpha-pinene co-treated with Ozone]] which results in decreased expression of and results in increased oxidation of DNM2 mRNA (PMID 32699268)
- [Acrolein co-treated with methacrylaldehyde co-treated with Ozone] results in decreased expression of and results in increased oxidation of DNMT1 mRNA (PMID 32845096)
- [Acrolein co-treated with methacrylaldehyde co-treated with alpha-pinene co-treated with Ozone] results in decreased expression of and results in increased oxidation of DNPEP mRNA (PMID 32699268)
- [Acrolein co-treated with methacrylaldehyde co-treated with Ozone] results in decreased expression of DNPEP mRNA (PMID 32845096)
- [Air Pollutants results in increased abundance of [Acrolein co-treated with methacrylaldehyde co-treated with alpha-pinene co-treated with Ozone]] which results in decreased expression of and results in increased oxidation of DNPEP mRNA (PMID 32699268)
- [Acrolein co-treated with methacrylaldehyde co-treated with alpha-pinene co-treated with Ozone] results in increased oxidation of DOCK4 mRNA (PMID 32699268)
- [Air Pollutants results in increased abundance of [Acrolein co-treated with methacrylaldehyde co-treated with alpha-pinene co-treated with Ozone]] which results in increased oxidation of DOCK4 mRNA (PMID 32699268)
- [Acrolein co-treated with methacrylaldehyde co-treated with alpha-pinene co-treated with Ozone] results in increased oxidation of DOCK9 mRNA (PMID 32699268)
- [Air Pollutants results in increased abundance of [Acrolein co-treated with methacrylaldehyde co-treated with alpha-pinene co-treated with Ozone]] which results in increased oxidation of DOCK9 mRNA (PMID 32699268)
- [Acrolein co-treated with methacrylaldehyde co-treated with Ozone] results in increased oxidation of DONSON mRNA (PMID 32845096)
- [Acrolein co-treated with methacrylaldehyde co-treated with alpha-pinene co-treated with Ozone] results in decreased expression of DOP1A mRNA (PMID 32699268)
- [Air Pollutants results in increased abundance of [Acrolein co-treated with methacrylaldehyde co-treated with alpha-pinene co-treated with Ozone]] which results in decreased expression of DOP1A mRNA (PMID 32699268)
- [Acrolein co-treated with methacrylaldehyde co-treated with alpha-pinene co-treated with Ozone] results in increased expression of DPF2 mRNA (PMID 32699268)
- [Air Pollutants results in increased abundance of [Acrolein co-treated with methacrylaldehyde co-treated with alpha-pinene co-treated with Ozone]] which results in increased expression of DPF2 mRNA (PMID 32699268)
- [Acrolein co-treated with methacrylaldehyde co-treated with alpha-pinene co-treated with Ozone] results in increased oxidation of DPH2 mRNA (PMID 32699268)
- [Air Pollutants results in increased abundance of [Acrolein co-treated with methacrylaldehyde co-treated with alpha-pinene co-treated with Ozone]] which results in increased oxidation of DPH2 mRNA (PMID 32699268)
- [Acrolein co-treated with methacrylaldehyde co-treated with alpha-pinene co-treated with Ozone] results in decreased expression of DPP8 mRNA (PMID 32699268)
- [Air Pollutants results in increased abundance of [Acrolein co-treated with methacrylaldehyde co-treated with alpha-pinene co-treated with Ozone]] which results in decreased expression of DPP8 mRNA (PMID 32699268)
- [Acrolein co-treated with methacrylaldehyde co-treated with alpha-pinene co-treated with Ozone] results in increased expression of DPP9 mRNA (PMID 32699268)
- [Air Pollutants results in increased abundance of [Acrolein co-treated with methacrylaldehyde co-treated with alpha-pinene co-treated with Ozone]] which results in increased expression of DPP9 mRNA (PMID 32699268)
- [Acrolein co-treated with methacrylaldehyde co-treated with alpha-pinene co-treated with Ozone] results in decreased expression of DRC11 mRNA (PMID 32699268)
- [Acrolein co-treated with methacrylaldehyde co-treated with Ozone] results in decreased expression of DRC11 mRNA (PMID 32845096)
- [Air Pollutants results in increased abundance of [Acrolein co-treated with methacrylaldehyde co-treated with alpha-pinene co-treated with Ozone]] which results in decreased expression of DRC11 mRNA (PMID 32699268)
- [Acrolein co-treated with methacrylaldehyde co-treated with alpha-pinene co-treated with Ozone] results in increased oxidation of DROSHA mRNA (PMID 32699268)
- [Acrolein co-treated with methacrylaldehyde co-treated with Ozone] results in increased oxidation of DROSHA mRNA (PMID 32845096)
- [Air Pollutants results in increased abundance of [Acrolein co-treated with methacrylaldehyde co-treated with alpha-pinene co-treated with Ozone]] which results in increased oxidation of DROSHA mRNA (PMID 32699268)
- [Acrolein co-treated with methacrylaldehyde co-treated with alpha-pinene co-treated with Ozone] affects the expression of DSN1 mRNA (PMID 32699268)
- [Air Pollutants results in increased abundance of [Acrolein co-treated with methacrylaldehyde co-treated with alpha-pinene co-treated with Ozone]] which affects the expression of DSN1 mRNA (PMID 32699268)
- [Acrolein co-treated with methacrylaldehyde co-treated with alpha-pinene co-treated with Ozone] results in decreased expression of DST mRNA (PMID 32699268)
- [Acrolein co-treated with methacrylaldehyde co-treated with Ozone] results in decreased expression of DST mRNA (PMID 32845096)
- [Air Pollutants results in increased abundance of [Acrolein co-treated with methacrylaldehyde co-treated with alpha-pinene co-treated with Ozone]] which results in decreased expression of DST mRNA (PMID 32699268)
- [Acrolein co-treated with methacrylaldehyde co-treated with alpha-pinene co-treated with Ozone] results in increased oxidation of DTNB mRNA (PMID 32699268)
- [Air Pollutants results in increased abundance of [Acrolein co-treated with methacrylaldehyde co-treated with alpha-pinene co-treated with Ozone]] which results in increased oxidation of DTNB mRNA (PMID 32699268)
- [Acrolein co-treated with methacrylaldehyde co-treated with alpha-pinene co-treated with Ozone] results in decreased expression of DTWD1 mRNA (PMID 32699268)
- [Air Pollutants results in increased abundance of [Acrolein co-treated with methacrylaldehyde co-treated with alpha-pinene co-treated with Ozone]] which results in decreased expression of DTWD1 mRNA (PMID 32699268)
- [Acrolein co-treated with methacrylaldehyde co-treated with Ozone] results in decreased expression of DTX3 mRNA (PMID 32845096)
- [Acrolein co-treated with methacrylaldehyde co-treated with alpha-pinene co-treated with Ozone] results in increased oxidation of DUS2 mRNA (PMID 32699268)
- [Air Pollutants results in increased abundance of [Acrolein co-treated with methacrylaldehyde co-treated with alpha-pinene co-treated with Ozone]] which results in increased oxidation of DUS2 mRNA (PMID 32699268)
